Regulation of lipid metabolic process enabled by chd7 Drer
GO-CAM causal activity model. Organism: Danio rerio.
Gene products: chd7

Activities:
1. activity of chd7 [mutant phenotype: PMID 42155613]
   is causally upstream of or within swim bladder development [mutant phenotype: PMID 42155613]
2. activity of chd7 [mutant phenotype: PMID 42155613]
   is causally upstream of or within regulation of lipid metabolic process [mutant phenotype: PMID 42155613]